EC 4.1.2.42: D-threonine aldolase (BRENDA) (part 2 of 2)
Reaction: D-allothreonine = glycine + acetaldehyde

Protein in Pseudomonas sp.: studied in [Fesko 2015]
Substrates and products in Pseudomonas sp.: alpha-methyl-beta-phenylserine -> D-alanine + benzaldehyde [Fesko 2015]; D-alanine + 3-nitrobenzaldehyde -> beta-(3-nitrophenyl)-alpha-methyl-serine [Fesko 2015]; D-alanine + benzaldehyde -> 2-amino-3-hydroxy-2-methyl-3-phenylpropanoic acid [Fesko 2015]; D-alanine + hexanal -> 2-amino-3-hydroxy-2-methyloctanoate [Fesko 2015]; D-beta-phenylserine -> glycine + benzaldehyde [Fesko 2015]; D-serine + 3-nitrobenzaldehyde -> beta-(3-nitrophenyl)-alpha-hydroxymethyl-serine [Fesko 2015]; D-serine + benzaldehyde -> 2-amino-3-hydroxy-2-hydroxymethyl-3-phenylpropanoic acid [Fesko 2015]; D-threonine -> glycine + acetaldehyde [Fesko 2015]
Cofactors in Pseudomonas sp.: pyridoxal 5'-phosphate (pyridoxal 5'-phosphate-dependent enzyme) [Fesko 2015]
KM in Pseudomonas sp.: 1.5 mM for D-beta-phenylserine (25°C, pH 8.0) [Fesko 2015]; 6.2 mM for alpha-methyl-beta-phenylserine (25°C, pH 8.0) [Fesko 2015]; 15.9 mM for D-threonine (pH 8.0, temperature not specified in the publication) [Fesko 2015]
kcat in Pseudomonas sp.: 0.033 s-1 for alpha-methyl-beta-phenylserine (25°C, pH 8.0) [Fesko 2015]; 0.4 s-1 for D-threonine (pH 8.0, temperature not specified in the publication) [Fesko 2015]; 1.4 s-1 for D-beta-phenylserine (25°C, pH 8.0) [Fesko 2015]
kcat/KM in Pseudomonas sp.: 0.00533 mM-1 s-1 for alpha-methyl-beta-phenylserine (25°C, pH 8.0) [Fesko 2015]; 0.025 mM-1 s-1 for D-threonine (pH 8.0, temperature not specified in the publication) [Fesko 2015]; 0.91 mM-1 s-1 for D-beta-phenylserine (25°C, pH 8.0) [Fesko 2015]
Cloning in Pseudomonas sp.: overexpression in Escherichia coli [Fesko 2015]
Names used in Pseudomonas sp.: DTA [Fesko 2015]

Protein in Geobacillus stearothermophilus: studied in [Fesko 2008]
Substrates and products in Geobacillus stearothermophilus: D-alanine + 3-nitrobenzaldehyde <=> (betaS)-beta-hydroxy-alpha-methyl-3-nitro-D-phenylalanine (high concentrations of both substrates and 10fold excess of D-alanine over 3-nitrobenzaldehyde, 3 hours test time give less than 5% yield and 80% D-isomer, 24 hours test time give less than 12% yield and 65% D-isomer) [Fesko 2008]; glycine + 2-aminobenzaldehyde <=> (betaS)-2-amino-beta-hydroxy-D-phenylalanine (high concentrations of both substrates and 10fold excess of glycine over benzaldehyde, 3 hours test time give less than 1% yield and no data about D-isomer, 24 hours test time give less than 1% yield and no data about D-isomer) [Fesko 2008]; glycine + 2-nitrobenzaldehyde <=> (betaS)-beta-hydroxy-2-nitro-D-phenylalanine (high concentrations of both substrates and 10fold excess of glycine over 2-nitrobenzaldehyde, 3 hours test time give 1% yield and no data about D-isomer, 24 hours test time give 1% yield and more than 97% D-isomer) [Fesko 2008]; glycine + 3-hydroxybenzaldehyde <=> (betaS)-beta,3-dihydroxy-D-phenylalanine (high concentrations of both substrates and 10fold excess of glycine over 3-hydroxybenzaldehyde, 3 hours test time give less than 1% yield, 24 hours test time give 3% yield and 70% D-isomer) [Fesko 2008]; glycine + 3-nitrobenzaldehyde <=> (betaS)-beta-hydroxy-3-nitro-D-phenylalanine (high concentrations of both substrates and 10fold excess of glycine over 3-nitrobenzaldehyde, 3 hours test time give 20% yield and 93% D-isomer, 24 hours test time give 55% yield and 85% D-isomer) [Fesko 2008]; glycine + 4-nitrobenzaldehyde <=> (betaS)-beta-hydroxy-4-nitro-D-phenylalanine (high concentrations of both substrates and 10fold excess of glycine over 4-nitrobenzaldehyde, 3 hours test time give 12% yield and 40% D-isomer, 24 hours test time give 36% yield and 40% D-isomer) [Fesko 2008]; glycine + benzaldehyde <=> (betaS)-beta-hydroxy-D-phenylalanine (high concentrations of both substrates and 10fold excess of glycine over benzaldehyde, 3 hours test time give 10% yield and 97% D-isomer, 24 hours test time give 17% yield and 76% D-isomer) [Fesko 2008]; glycine + piperonal <=> (3S)-3-(1,3-benzodioxol-5-yl)-D-serine (high concentrations of both substrates and 10fold excess of glycine over piperonal, 3 hours test time give less than 1% yield and no data about D-isomer, 24 hours test time give 5% yield and 70% D-isomer) [Fesko 2008]; no aldol condensation of glycine with n-pentanal or 2-methylpropanal [Fesko 2008]
Cofactors in Geobacillus stearothermophilus: pyridoxal 5'-phosphate [Fesko 2008]
Metals and ions in Geobacillus stearothermophilus: Mg2+ ions show no effect on both selectivity and activity [Fesko 2008]
Variants in Geobacillus stearothermophilus: alrY265A (alanine racemase with engineered function of D-threonine aldolase, capable of synthesizing beta-hydroxy-alpha-amino acids, stereoselectivity is comparable to that of D-threonine aldolase) [Fesko 2008]
pH optimum in Geobacillus stearothermophilus: 9.5 (pH-optimum for yield, but less diastereoselectivity) [Fesko 2008]
Temperature optimum in Geobacillus stearothermophilus: 50 °C (temperature-optimum for yield, but less diastereoselectivity, origin thermophilic organism) [Fesko 2008]
Temperature range in Geobacillus stearothermophilus: 30-50 °C (only this range tested, at constant pH half of maximum yield achieved at 30°C, but 97% diastereoselectivity, at constant pH maximum yield achieved at 50°C, but only 87% diastereoselectivity) [Fesko 2008]
Application in Geobacillus stearothermophilus: synthesis (alanine racemase with engineered function of D-threonine aldolase, capable of synthesizing beta-hydroxy-alpha-amino acids, stereoselectivity is comparable to that of D-threonine aldolase) [Fesko 2008]

Protein in Arthrobacter sp. DK-38: DK-38 [Liu 1999, Liu 2000b]; studied in [Kataoka 1997]; O82872 [Liu 1998, Goldberg 2015]
Natural substrates and products in Arthrobacter sp. DK-38: D-threonine <=> glycine + acetaldehyde [Liu 2000b]
Substrates and products in Arthrobacter sp. DK-38: D-threonine -> glycine + acetaldehyde [Liu 2000b]; D-allo-threonine <=> glycine + acetaldehyde [Kataoka 1997, Liu 1998]; D-beta-3,4-dihydroxyphenylserine -> ? [Kataoka 1997]; D-beta-3,4-methylenedioxyphenylserine -> ? [Kataoka 1997]; D-beta-hydroxy-alpha-aminovaleric acid -> glycine + propionaldehyde [Kataoka 1997]; D-threonine <=> glycine + acetaldehyde [Kataoka 1997, Liu 1998]; DL-erythro-beta-(3,4-methylenedioxyphenylserine) <=> ? [Liu 1998]; DL-erythro-phenylserine <=> glycine + benzaldehyde [Liu 1998]; DL-threo-beta-(3,4-dihydroxyphenylserine) <=> ? [Liu 1998]; glycine + pyridine-4-carboxaldehyde -> (2R,3S)-2-amino-3-hydroxy-3-(pyridin-4-yl)-propanoic acid [Goldberg 2015]

Protein in Delftia sp. RIT313: A0A031HCH9 [Chen 2017]
Substrates and products in Delftia sp. RIT313: D-allo-threonine -> glycine + acetaldehyde [Chen 2017]; D-threonine <=> glycine + acetaldehyde [Chen 2017]; glycine + 2-chlorobenzaldehyde <=> D-3-(2-chlorophenyl)serine (the reaction conversion and the diastereomeric excess of the 2-substituted substrates decrease in the order of F, H, Cl, Br) [Chen 2017]; glycine + benzaldehyde <=> (2R,3S)-2-amino-3-hydroxy-3-phenylpropanoic acid + (2R,3R)-2-amino-3-hydroxy-3-phenylpropanoic acid (the erythro isomer is obtained as the major product when the temperature is above 15°C, and lowering the temperature result in an increase in threo isomer.Water-miscible organic solvents exert limited effect on the conversion, but greatly enhance the diastereomeric excess of the product, with 10% CH3CN giving the highest diastereomeric excess. For other organic solvents (THF, ethyl acetate, 2-methoxy-2-methylpropan, 1,4-dioxane, dichloromethane and toluene), lower stereoselectivity at the beta-carbon is observed) [Chen 2017]; the enzyme shows high activity toward aromatic aldehydes with electron-withdrawing substituents. The substrate profiling indicates that the enzyme accepts a wider range of acceptor substrates and is more active toward aromatic aldehydes bearing electron-withdrawing groups than those with electron-donating substituents. Molecular docking studies suggest that the substituent on the benzene ring of the substrate is critical in determining the enzyme activity and stereoselectivity by affecting the interaction between the beta-OH-group of the substrate and the manganese ion [Chen 2017]

Protein in Achromobacter xylosoxidans IFO 12699: Q9RBG6 [Goldberg 2015]
Substrates and products in Achromobacter xylosoxidans IFO 12699: glycine + pyridine-4-carboxaldehyde -> (2R,3S)-2-amino-3-hydroxy-3-(pyridin-4-yl)-propanoic acid [Goldberg 2015]

References:
[Liu 1999] Liu, J.Q.; Odani, M.; Dairi, T.; Itoh, N.; Shimizu, S.; Yamada, H. A new route to L-threo-3-[4-(methylthio)phenylserine], a key intermediate for the synthesis of antibiotics: recombinant low-specificity D-threonine aldolase-catalyzed stereospecific resolution (1999), Appl. Microbiol. Biotechnol., 51, 586-591.
[Liu 2000b] Liu, J.Q.; Dairi, T.; Itoh, N.; Kataoka, M.; Shimizu, S.; Yamada, H. Diversity of microbial threonine aldolases and their application (2000), J. Mol. Catal. B, 10, 107-115.
[Kataoka 1997] Kataoka, M.; Ikemi, M.; Morikawa, T.; Miyoshi, T.; Nishi, K.I.; Wada, M.; Yamada, H.; Shimizu, S. Isolation and characterization of D-threonine aldolase, a pyridoxal-5'-phosphate-dependent enzyme from Arthrobacter sp. DK-38 (1997), Eur. J. Biochem., 248, 385-393.
[Liu 1998] Liu, J.Q.; Dairi, T.; Itoh, N.; Kataoka, M.; Shimizu, S.; Yamada, H. A novel metal-activated pyridoxal enzyme with a unique primary structure, low specificity D-threonine aldolase from Arthrobacter sp. strain DK-38. Molecular cloning and cofactor characterization (1998), J. Biol. Chem., 273, 16678-16685.
[Fesko 2008] Fesko, K.; Giger, L.; Hilvert, D. Synthesis of beta-hydroxy-alpha-amino acids with a reengineered alanine racemase (2008), Bioorg. Med. Chem. Lett., 18, 5987-5990.
[Fesko 2015] Fesko, K.; Strohmeier, G.A.; Breinbauer, R. Expanding the threonine aldolase toolbox for the asymmetric synthesis of tertiary alpha-amino acids (2015), Appl. Microbiol. Biotechnol., 99, 9651-9661 .
[Chen 2017] Chen, Q.; Chen, X.; Cui, Y.; Ren, J.; Lu, W.; Feng, J.; Wu, Q.; Zhu, D. A new D-threonine aldolase as a promising biocatalyst for highly stereoselective preparation of chiral aromatic beta-hydroxy-alpha-amino acids (2017), Catal. Sci. Technol., 7, 5964-5973 .
[Goldberg 2015] Goldberg, S.; Goswami, A.; Guo, Z.; Chan, Y.; Lo, E.; Lee, A.; Truc, V.; Natalie, K.; Hang, C.; Rossano, L.; Schmidt, M. Preparation of beta-hydroxy-alpha-amino acid using recombinant beta-threonine aldolase (2015), Org. Process Res. Dev., 19, 1308-1316 .